choline-O-sulfate degradation

Source: MetaCyc pathway diagram

Processes:
1. choline sulfate + H2O <=> choline + sulfate + H+
   catalysed by: BetC (inhibited by phosphate)
2. choline + A <=> A(H2) + betaine aldehyde
   catalysed by: BetA [membrane]; BetA; peroxisomal choline monooxygenase; BetA (inhibited by Hg2+, Cu2+, p-chloromercuribenzoate, Mn2+, iodoacetate, Ag+); choline dehydrogenase
3. NAD+ + H2O + betaine aldehyde <=> NADH + glycine betaine + 2 H+
   catalysed by: α-aminoadipic semialdehyde dehydrogenase; BetB; betaine aldehyde dehydrogenase; betaine aldehyde / aminoaldehyde dehydrogenase [peroxisome]; GbsA; BetB (needs or is activated by K+) (inhibited by 3-methylbutanal, choline, D-glyceraldehyde, phenylacetaldehyde, p-chloromercuribenzoate, tetramethylammonium, benzaldehyde, N-dimethylethanolamine, acetaldehyde, Hg2+, trimethylacetaldehyde, N-monomethylethanolamine, Zn2+, butyrylcholine); GbsA (needs or is activated by pro, glycine betaine, K+, NAD+, NADP+)

Identifier: P542-PWY
